NCL (Homo sapiens): relations recorded in PhosphoSitePlus

NCL has its phosphorylation controlled by AKT1 [PMID 21998300, 25173817]; CDC7 [PMID 16674116, 16964243, 17081983, 17446864, 17924679, 18212344 and 40 more]; CDK1 [PMID 16964243, 17081983, 17446864, 17924679, 18212344, 18234856 and 35 more]; CDK2 [PMID 16674116, 16964243, 17081983, 17446864, 17924679, 18212344 and 40 more]; PRKAA1 [PMID 21712546, 23749302, 27251275, 31182601].